Possible Homo sapiens genes, matched automatically to the figure's text: JAG2, NOTCH1, HES1, TLR2, TLR4, NOS2

Caption: Proposed model of the Notch-ROCK pathway and its biological significance. The cytoplasmic form of Notch1, independent of its transcriptional activity, triggers caspase-mediated cleavage (activation) of ROCK, which promotes increased expression of inflammatory factors, resulting in the exacerbation of myocardial inflammation
Paper: Rho kinase inhibitor Y-27632 downregulates IL-1β expression in mice with experimental autoimmune myocarditis. Yanjun Li, et al. Sci Rep. 2024;14(NA). PMC11058197, F6
Pathway figure: Proposed model of the Notch-ROCK pathway and its biological significance
